Pathway figure: Proposed biosynthetic pathway for dimethylarsinylribosides
Paper: Marine Nucleosides: Structure, Bioactivity, Synthesis and Biosynthesis. Ri-Ming Huang, et al. Mar Drugs. 2014 Dec;12(12):5817-5838. PMC4278203, SF5
